Pathway figure: HOG and CWI pathways
Paper: Elongating under Stress. Eulàlia de Nadal, et al. Genet Res Int. 2011;2011:326286. PMC3335722, F1
Automatic matches of the figure's words to Homo sapiens gene names (unchecked): MAPK9, MAP2K5, MAPK11, MAPK14, MAPK12, MAPK8, MAP2K3, MAP2K6, MAPK13, MAPK10, MAPK3, MAP2K7, MAPK1, MAP2K4

Caption: The HOG and CWI pathways. CWI signalling pathway is initiated at the plasma membrane through different sensing mechanisms and is activated by Pkc1 upon different cell wall stresses. The linear cascade consists in the Bck1 MAPKKK, which activates a pair of redundant MAPKK (Mkk1 and Mkk2) that in turn activates the Mpk1/Stl2 MAPK. In the HOG pathway, two independent upstream osmosensing mechanisms lead to the activation of the MAPKKK Ste11 and Ssk2/22. The Pbs2 MAPKK integrates both signals and activates the Hog1 MAPK. Both the HOG and CWI pathways are involved in the regulation of transcriptional elongation by specific types of stimuli to induce specific adaptive response.
